Relations of Homo sapiens SORBS2 in PhosphoSitePlus, through Pathway Commons

SORBS2 has its phosphorylation controlled by ABL1 [PMID 24475245]; PRKACA [PMID 17924679, 18212344, 18669648, 20068230, 20068231, 20166139 and 15 more].